iAM_Pk459: Purine and Pyrimidine Biosynthesis
Organism: Plasmodium knowlesi strain H
14 reactions and 14 genes.
The model file names no subsystems; reactions are grouped by the subsystem or pathway that their identifiers have in BiGG, VMH, KEGG or MetaCyc, so a group may be only a fragment of its pathway.

1. Adenylosuccinate lyase (ADSL2r), EC 4.3.2.2
   (S)-2-[5-Amino-1-(5-phospho-D-ribosyl)imidazole-4-carboxamido]succinate <=> 5-Amino-1-(5-Phospho-D-ribosyl)imidazole-4-carboxamide + Fumarate  (cytosol)
   Genes: PKNH_0414300
   Rhea 23920, 23923; KEGG R04559; MetaNetX MNXR108966

2. Adenylsuccinate lyase (ADSL1r), EC 4.3.2.2
   N6-(1,2-Dicarboxyethyl)-AMP <=> AMP + Fumarate  (cytosol)
   Genes: PKNH_0414300
   Rhea 16854, 16853; KEGG R01083; MetaNetX MNXR95493

3. Aspartate carbamoyltransferase (ASPCT), EC 2.1.3.2
   L-Aspartate + Carbamoyl phosphate => N-Carbamoyl-L-aspartate + H+ + Phosphate  (cytosol)
   Genes: PKNH_1256500
   Rhea 20015, 20014; KEGG R01397; MetaNetX MNXR96080

4. Dihydroorotase (DHORTS), EC 3.5.2.3
   (S)-Dihydroorotate + H2O <=> N-Carbamoyl-L-aspartate + H+  (cytosol)
   Genes: PKNH_1208100
   Rhea 24296, 24298; KEGG R01993; MetaNetX MNXR97428

5. Orotidine-5'-phosphate decarboxylase (OMPDC), EC 4.1.1.23
   H+ + Orotidine 5'-phosphate => CO2 + UMP  (cytosol)
   Genes: PKNH_0607700 or PKNH_1020400
   Rhea 11597, 11599; KEGG R00965; MetaNetX MNXR102190

6. Orotate phosphoribosyltransferase (ORPT), EC 2.4.2.10
   Orotidine 5'-phosphate + Diphosphate <=> Orotate + 5-Phospho-alpha-D-ribose 1-diphosphate  (cytosol)
   Genes: PKNH_0607700 or PKNH_1020400
   Rhea 10381, 10383; KEGG R01870; MetaNetX MNXR102231

7. CTP synthase (glutamine) (CTPS2), EC 6.3.4.2
   ATP + L-Glutamine + H2O + UTP => ADP + CTP + L-Glutamate + 2 H+ + Phosphate  (cytosol)
   Genes: PKNH_1348100
   Rhea 26427, 26429; KEGG R00573; MetaNetX MNXR96945

8. 3  5  cyclic nucleotide phosphodiesterase (PDE2), EC 3.1.4.17
   3 5 Cyclic dAMP + H2O => DAMP + H+  (cytosol)
   Genes: PKNH_1422200 or PKNH_1210500 or PKNH_1422100 or PKNH_1458800
   MetaNetX MNXR136084

9. 3  5  cyclic nucleotide phosphodiesterase (PDE3)
   3 5 Cyclic IMP + H2O => H+ + IMP  (cytosol)
   Genes: PKNH_1422200 or PKNH_1210500 or PKNH_1422100 or PKNH_1458800
   MetaNetX MNXR102423

10. Adenylosuccinate synthase (ADSS), EC 6.3.4.4
   L-Aspartate + GTP + IMP => N6-(1,2-Dicarboxyethyl)-AMP + GDP + 2 H+ + Phosphate  (cytosol)
   Genes: PKNH_1117300
   Rhea 15755, 15756; KEGG R01135; MetaNetX MNXR95495

11. IMP dehydrogenase (IMPD), EC 1.1.1.205
   H2O + IMP + NAD+ => H+ + NADH + Xanthosine 5'-phosphate  (cytosol)
   Genes: PKNH_0718800
   Rhea 11711, 11710; KEGG R01130; MetaNetX MNXR100830

12. GMP synthase (GMPS2), EC 6.3.5.2
   ATP + L-Glutamine + H2O + Xanthosine 5'-phosphate => AMP + L-Glutamate + GMP + 2 H+ + Diphosphate  (cytosol)
   Genes: PKNH_0812400
   Rhea 11680, 11682; KEGG R01231; MetaNetX MNXR100384

13. 3  5  cyclic nucleotide phosphodiesterase (PDE5)
   3 5 Cyclic CMP + H2O => CMP + H+  (cytosol)
   Genes: PKNH_1422200 or PKNH_1210500 or PKNH_1422100 or PKNH_1458800
   MetaNetX MNXR102424

14. YUMP synthetase (YUMPS)
   Alpha-D-Ribose 5-phosphate + Uracil <=> H2O + Pseudouridine 5 phosphate  (cytosol)
   Genes: PKNH_0602200
   MetaNetX MNXR103310